Curated chemical-gene interactions, Comparative Toxicogenomics Database
Organism: Canis lupus familiaris

The compound results in increased secretion of protein:
- PTH (PMID 10027919)

Compound: Phosphates (MeSH D010710)
